Relations of Homo sapiens APOC4-APOC2 in Comparative Toxicogenomics Database, through Pathway Commons

APOC4-APOC2 is affected by fulvestrant [PMID 31601247].